Receptor: ITGA11+ITGB1
Organism: Homo sapiens

Ligands in cell-cell communication lists:
- COL1A1 (Collagen alpha-1(I) chain): listed by CellChatDB (via LIANA), CellChatDB v2, CellPhoneDB (via LIANA), Cellinker (via LIANA), ICELLNET (via LIANA), LIANA consensus, OmniPath ligrecextra; COLLAGEN signalling; ecm-receptor; KEGG: hsa04512; stimulation; PMID 10464311, 7688313, 16988024, 26857815, 15147720, 21421911, 30808244, 12496264
- COL1A2 (Collagen alpha-2(I) chain): listed by CellChatDB (via LIANA), CellChatDB v2, CellPhoneDB (via LIANA), Cellinker (via LIANA), ICELLNET (via LIANA), LIANA consensus, OmniPath ligrecextra; COLLAGEN signalling; ecm-receptor; KEGG: hsa04512; stimulation; PMID 16988024, 26857815, 15147720, 21421911, 30808244, 12496264
- COL2A1 (Collagen alpha-1(II) chain): listed by CellChatDB (via LIANA), CellChatDB v2, CellPhoneDB (via LIANA), Cellinker (via LIANA), ICELLNET (via LIANA), LIANA consensus, OmniPath ligrecextra; COLLAGEN signalling; ecm-receptor; KEGG: hsa04512; PMID 9685391, 7688313, 16988024, 26857815, 15147720, 21421911
- COL4A1 (Collagen alpha-1(IV) chain): listed by CellChatDB (via LIANA), CellChatDB v2, CellPhoneDB (via LIANA), Cellinker (via LIANA), ICELLNET (via LIANA), LIANA consensus, OmniPath ligrecextra; COLLAGEN signalling; ecm-receptor; KEGG: hsa04512; PMID 16988024, 26857815, 15147720, 21421911, 8223488
- COL4A2 (Collagen alpha-2(IV) chain): listed by CellChatDB (via LIANA), CellChatDB v2, CellPhoneDB (via LIANA), ICELLNET (via LIANA), LIANA consensus, OmniPath ligrecextra; COLLAGEN signalling; ecm-receptor; KEGG: hsa04512; PMID 15147720, 21421911, 16988024, 26857815
- COL4A3 (Collagen alpha-3(IV) chain): listed by CellChatDB (via LIANA), CellChatDB v2, CellPhoneDB (via LIANA), ICELLNET (via LIANA), LIANA consensus, OmniPath ligrecextra; COLLAGEN signalling; ecm-receptor; KEGG: hsa04512; PMID 15147720, 21421911, 16988024, 26857815
- COL4A4 (Collagen alpha-4(IV) chain): listed by CellChatDB (via LIANA), CellChatDB v2, CellPhoneDB (via LIANA), ICELLNET (via LIANA), LIANA consensus, OmniPath ligrecextra; COLLAGEN signalling; ecm-receptor; KEGG: hsa04512; PMID 15147720, 21421911, 16988024, 26857815
- COL4A5 (Collagen alpha-5(IV) chain): listed by CellChatDB (via LIANA), CellChatDB v2, CellPhoneDB (via LIANA), ICELLNET (via LIANA), LIANA consensus, OmniPath ligrecextra; COLLAGEN signalling; ecm-receptor; KEGG: hsa04512; PMID 15147720, 21421911, 16988024, 26857815
- COL4A6 (Collagen alpha-6(IV) chain): listed by CellChatDB (via LIANA), CellChatDB v2, CellPhoneDB (via LIANA), ICELLNET (via LIANA), LIANA consensus, OmniPath ligrecextra; COLLAGEN signalling; ecm-receptor; KEGG: hsa04512; PMID 15147720, 21421911, 16988024, 26857815
- COL6A1 (Collagen alpha-1(VI) chain): listed by CellChatDB (via LIANA), CellChatDB v2, CellPhoneDB (via LIANA), ICELLNET (via LIANA), LIANA consensus, OmniPath ligrecextra; COLLAGEN signalling; ecm-receptor; KEGG: hsa04512; PMID 15147720, 21421911, 16988024, 26857815
- COL6A2 (Collagen alpha-2(VI) chain): listed by CellChatDB (via LIANA), CellChatDB v2, CellPhoneDB (via LIANA), ICELLNET (via LIANA), LIANA consensus, OmniPath ligrecextra; COLLAGEN signalling; ecm-receptor; KEGG: hsa04512; PMID 15147720, 21421911, 16988024, 26857815
- COL6A3 (Collagen alpha-3(VI) chain): listed by CellChatDB (via LIANA), CellChatDB v2, CellPhoneDB (via LIANA), ICELLNET (via LIANA), LIANA consensus, OmniPath ligrecextra; COLLAGEN signalling; ecm-receptor; KEGG: hsa04512; PMID 15147720, 21421911, 16988024, 26857815
- COL6A5 (Collagen alpha-5(VI) chain): listed by CellChatDB (via LIANA), CellChatDB v2, CellPhoneDB (via LIANA), ICELLNET (via LIANA), LIANA consensus, OmniPath ligrecextra; COLLAGEN signalling; ecm-receptor; KEGG: hsa04512; PMID 15147720, 21421911, 16988024, 26857815
- COL6A6 (Collagen alpha-6(VI) chain): listed by CellChatDB (via LIANA), CellChatDB v2, CellPhoneDB (via LIANA), ICELLNET (via LIANA), LIANA consensus, OmniPath ligrecextra; COLLAGEN signalling; ecm-receptor; KEGG: hsa04512; PMID 15147720, 21421911, 16988024, 26857815
- COL9A1 (Collagen alpha-1(IX) chain): listed by CellChatDB (via LIANA), CellChatDB v2, CellPhoneDB (via LIANA), ICELLNET (via LIANA), LIANA consensus, OmniPath ligrecextra; COLLAGEN signalling; ecm-receptor; KEGG: hsa04512; PMID 15147720, 21421911, 16988024, 26857815
- COL9A2 (Collagen alpha-2(IX) chain): listed by CellChatDB (via LIANA), CellChatDB v2, CellPhoneDB (via LIANA), ICELLNET (via LIANA), LIANA consensus, OmniPath ligrecextra; COLLAGEN signalling; ecm-receptor; KEGG: hsa04512; PMID 15147720, 21421911, 16988024, 26857815
- COL9A3 (Collagen alpha-3(IX) chain): listed by CellChatDB (via LIANA), CellChatDB v2, CellPhoneDB (via LIANA), ICELLNET (via LIANA), LIANA consensus, OmniPath ligrecextra; COLLAGEN signalling; ecm-receptor; KEGG: hsa04512; PMID 15147720, 21421911, 16988024, 26857815
- COL10A1 (Collagen alpha-1(X) chain): listed by CellPhoneDB (via LIANA), ICELLNET (via LIANA), LIANA consensus
- COL11A1 (Collagen alpha-1(XI) chain): listed by CellPhoneDB (via LIANA), ICELLNET (via LIANA), LIANA consensus
- COL11A2 (Collagen alpha-2(XI) chain): listed by CellPhoneDB (via LIANA), ICELLNET (via LIANA), LIANA consensus
- COL12A1 (Collagen alpha-1(XII) chain): listed by CellPhoneDB (via LIANA), ICELLNET (via LIANA), LIANA consensus
- COL13A1 (Collagen alpha-1(XIII) chain): listed by CellPhoneDB (via LIANA), ICELLNET (via LIANA), LIANA consensus
- COL14A1 (Collagen alpha-1(XIV) chain): listed by CellPhoneDB (via LIANA), ICELLNET (via LIANA), LIANA consensus
- COL15A1 (Collagen alpha-1(XV) chain): listed by CellPhoneDB (via LIANA), ICELLNET (via LIANA), LIANA consensus
- COL16A1 (Collagen alpha-1(XVI) chain): listed by CellPhoneDB (via LIANA), ICELLNET (via LIANA), LIANA consensus
- COL17A1 (Collagen alpha-1(XVII) chain): listed by CellPhoneDB (via LIANA), ICELLNET (via LIANA), LIANA consensus
- COL18A1 (Collagen alpha-1(XVIII) chain): listed by CellPhoneDB (via LIANA), ICELLNET (via LIANA), LIANA consensus
- COL19A1 (Collagen alpha-1(XIX) chain): listed by CellPhoneDB (via LIANA), ICELLNET (via LIANA), LIANA consensus
- COL20A1 (Collagen alpha-1(XX) chain): listed by CellPhoneDB (via LIANA), ICELLNET (via LIANA), LIANA consensus
- COL21A1 (Collagen alpha-1(XXI) chain): listed by CellPhoneDB (via LIANA), ICELLNET (via LIANA), LIANA consensus
- COL22A1 (Collagen alpha-1(XXII) chain): listed by CellPhoneDB (via LIANA), ICELLNET (via LIANA), LIANA consensus
- COL24A1 (Collagen alpha-1(XXIV) chain): listed by CellPhoneDB (via LIANA), ICELLNET (via LIANA), LIANA consensus
- COL26A1 (Collagen alpha-1(XXVI) chain): listed by CellPhoneDB (via LIANA), ICELLNET (via LIANA), LIANA consensus
- COL27A1 (Collagen alpha-1(XXVII) chain): listed by CellPhoneDB (via LIANA), ICELLNET (via LIANA), LIANA consensus
- COL28A1 (Collagen alpha-1(XXVIII) chain): listed by CellPhoneDB (via LIANA), ICELLNET (via LIANA), LIANA consensus
- COL3A1 (Collagen alpha-1(III) chain): listed by CellPhoneDB (via LIANA), ICELLNET (via LIANA), LIANA consensus
- COL5A1 (Collagen alpha-1(V) chain): listed by CellPhoneDB (via LIANA), ICELLNET (via LIANA), LIANA consensus
- COL5A2 (Collagen alpha-2(V) chain): listed by CellPhoneDB (via LIANA), ICELLNET (via LIANA), LIANA consensus
- COL5A3 (Collagen alpha-3(V) chain): listed by CellPhoneDB (via LIANA), ICELLNET (via LIANA), LIANA consensus
- COL7A1 (Collagen alpha-1(VII) chain): listed by CellPhoneDB (via LIANA), ICELLNET (via LIANA), LIANA consensus
- COL8A1 (Collagen alpha-1(VIII) chain): listed by CellPhoneDB (via LIANA), ICELLNET (via LIANA), LIANA consensus
- COL8A2 (Collagen alpha-2(VIII) chain): listed by CellPhoneDB (via LIANA), ICELLNET (via LIANA), LIANA consensus